Neuronal acetylcholine receptor subunit alpha-7 (CHRNA7, UniProt P36544)

Organism: Homo sapiens

Regulation:
5-Hydroxy-L-tryptophan activates (+) Neuronal acetylcholine receptor subunit alpha-7
Kynurenic acid inhibits (-) Neuronal acetylcholine receptor subunit alpha-7

Function:
After binding acetylcholine, the AChR responds by an extensive change in conformation that affects all subunits and leads to opening of an ion-conducting channel across the plasma membrane. The channel is blocked by alpha-bungarotoxin.